Metalloproteinase-dependent cross-talk between the PDGFRB and the EGFR/ERK1/2 signaling pathway
Stimulation of Platelet-derived Growth Factor Receptor β (PDGFRβ) Activates ADAM17 and Promotes Metalloproteinase-dependent Cross-talk between the PDGFRβ and Epidermal Growth Factor Receptor (EGFR) Signaling Pathways. Karen Mendelson, et al. J Biol Chem. 2010 Aug 6;285(32):25024-25032. PMC2915738, F7

Model for metalloproteinase-dependent cross-talk between the PDGFRβ and the EGFR/ERK1/2 signaling pathway. Based on the results of this study, we propose a model in which binding of PDGF-B to the PDGFRβ causes a biphasic activation of ERK1/2 with an initial response triggered via PDGFRβ-dependent stimulation of intracellular signaling pathways (A) and the second response by activation of ADAM17 (B). This second response results in the processing and release of membrane-anchored EGFR ligands, allowing them to bind to and activate the EGFR. The metalloproteinase-dependent activation of the EGFR is responsible for the extended duration of ERK1/2 phosphorylation between about 30 and 60 min after addition of PDGF-B and for ligand-induced cell migration (B).

Text mining of the figure suggests these Homo sapiens genes: ADAM17, EGFR, PDGFB, PDGFRB
